PLS3 (plastin 3)
Signalling relations curated in SPIKE. Organism: Homo sapiens.

Upstream: ATM regulates (effect not stated) PLS3 by phosphorylation [Matsuoka 2007, PMID 17525332]
Interacts with: VHL (Y2H) [PMID 17145710]; ATXN2 (Y2H) [PMID 16115810, 17145710]; IKBKE (Y2H) [PMID 17145710, 17353931]; EIF1B (Y2H) [PMID 17145710]; FTSJ1 (Y2H) [PMID 17145710, 17353931]; TNFRSF10D (Y2H) [PMID 17145710, 17353931]; HLA-B (Y2H) [PMID 17145710, 17353931]